Receptor: IZUMO1
Organism: Homo sapiens
Protein name: Izumo sperm-egg fusion protein 1

Ligands in cell-cell communication lists:
- LILRA5 (Leukocyte immunoglobulin-like receptor subfamily A member 5): listed by Cellinker (via LIANA)